Pathway figure: Triggering effect of H
Paper: The two coin sides of bacterial extracellular membrane nanovesicles: atherosclerosis trigger or remedy. Konstantin A. Lusta, et al. Discov Nano. 2024 Dec;19(1). PMC11557815, F2

Caption: Triggering effect of H. pylori-associated pathogenic BEMNs on vessel walls leading to the development of ASCVD and a promising therapeutic approach using engineered drug-loaded BEMNs. A The release of H. pylori-derived BEMNs into the stomach and the bloodstream. B Penetration of BEMNs across VEC membranes via the lipid microdomains and the release of CagA toxin. Activation of CagA via phosphorylation by Abl or Src kinases and the formation of CagA-P-Crk signaling complex. Activated CagA directly affect cellular tight junction and suppress the transcription of cholesterol removal transporters through the inhibition of the expression of PPARγ1 and LXRα mediated by NF-κB. Alongside, CagA induces proinflammatory cytokine secretion, as well as mitochondrial disfunction and ROS production. Engineered drug-loaded BEMNs penetrate to VECs and prevent CagA activation. C VacA released from BEMNs causes vacuolation of endosomes and lysosomes, mitochondrial disfunction, and the release of CytC, initiates p38 MAPK signaling pathway, and stimulates pro-inflammatory cytokine expression. Putative targeted drug delivery using engineered BEMNs loaded with p38 inhibitors leads to disruption of the p38 MAPK signaling pathway. D Pathogenic BEMNs stimulate chemokine release from VECs and the recruitment of inflammatory cells into the vessel wall. BEMNs activate secretion of pro-inflammatory cytokines, promote proliferation and differentiation of monocytes to Mphs and dendritic cells (DCs), which, in turn, stimulates cytokine production and accelerates foam cell formation and AS progression
